# ATP:D-fructose 6-phosphotransferase
KEGG reaction R03920

Equation
ATP + beta-D-Fructose <=> ADP + beta-D-Fructose 6-phosphate

Compounds
* ATP (C00002, C10H16N5O13P3)
* ADP (C00008, C10H15N5O10P2)
* beta-D-Fructose (C02336, C6H12O6)
* beta-D-Fructose 6-phosphate (C05345, C6H13O9P)

Substrate-product pairs
* ATP / ADP (RC00002)
* beta-D-Fructose / beta-D-Fructose 6-phosphate (RC00017)

Enzymes
* hexokinase (EC 2.7.1.1)
* fructokinase (EC 2.7.1.4)

Orthologs
* hexokinase (HK, K00844): human HK1, HK2, HK3, HKDC1; budding yeast GLK1, EMI2, HXK1, HXK2, NGK1; Arabidopsis HXK3, HKL1, HXK2, ATHXK4, HXK1, HKL3
* fructokinase (scrK, K00847): Arabidopsis AT1G06020, AT1G06030, AT1G50390, AT1G66430, AT2G31390, AT3G59480, AT4G10260, AT5G51830; E. coli mak
